Thiamine diphosphate biosynthesis in Thermoanaerobacter sp. (strain X514)

Class: Cofactor biosynthesis

Member: Phosphomethylpyrimidine synthase, gene thiC (Teth514_0974), UniProt B0K5Z9, EC 4.1.99.17
  5-amino-1-(5-phospho-beta-D-ribosyl)imidazole + S-adenosyl-L-methionine = 4-amino-2-methyl-5-(phosphooxymethyl)pyrimidine + CO + 5'-deoxyadenosine + formate + L-methionine + 3 H(+) [RHEA:24840]
  Cofactors: [4Fe-4S] cluster
  Function: Catalyzes the synthesis of the hydroxymethylpyrimidine phosphate (HMP-P) moiety of thiamine from aminoimidazole ribotide (AIR) in a radical S-adenosyl-L-methionine (SAM)-dependent reaction.
  Evidence for the pathway: by sequence model
Member: Probable tRNA sulfurtransferase, gene thiI (Teth514_2024), UniProt B0K3I5, EC 2.8.1.4
  [ThiI sulfur-carrier protein]-S-sulfanyl-L-cysteine + a uridine in tRNA + 2 reduced [2Fe-2S]-[ferredoxin] + ATP + H(+) = [ThiI sulfur-carrier protein]-L-cysteine + a 4-thiouridine in tRNA + 2 oxidized [2Fe-2S]-[ferredoxin] + AMP + diphosphate [RHEA:24176]
  [ThiS sulfur-carrier protein]-C-terminal Gly-Gly-AMP + S-sulfanyl-L-cysteinyl-[cysteine desulfurase] + AH2 = [ThiS sulfur-carrier protein]-C-terminal-Gly-aminoethanethioate + L-cysteinyl-[cysteine desulfurase] + A + AMP + 2 H(+) [RHEA:43340]
  Location: Cytoplasm
  Evidence for the pathway: by sequence model

Sub-pathway: 4-methyl-5-(2-phosphoethyl)-thiazole from 5-(2-hydroxyethyl)-4-methylthiazole
Step 1 of 1: Hydroxyethylthiazole kinase, gene thiM (Teth514_0567), UniProt B0K3V0, EC 2.7.1.50
  5-(2-hydroxyethyl)-4-methylthiazole + ATP = 4-methyl-5-(2-phosphooxyethyl)-thiazole + ADP + H(+) [RHEA:24212]
  Cofactors: Mg(2+)
  Evidence for the pathway: by sequence model
